Left side:
- (9Z)-eicosenoyl-CoA [(9Z)-icos-9-enoyl-CoA(4−)]: CHEBI:232891; formula C41H68N7O17P3S, charge -4; SMILES CCCCCCCCCC/C=C\CCCCCCCC(=O)SCCNC(=O)CCNC(=O)[C@H](O)C(C)(C)COP(=O)([O-])OP(=O)([O-])OC[C@H]1O[C@@H](n2cnc3c(N)ncnc32)[C@H](O)[C@@H]1OP(=O)([O-])[O-]
- H2O [water]: CHEBI:15377; formula H2O, charge 0; SMILES O
Right side:
- (9Z)-eicosenoate [gadoleate]: CHEBI:32420; formula C20H37O2, charge -1; SMILES CCCCCCCCCC/C=C\CCCCCCCC(=O)[O-]
- CoA [coenzyme A(4−)]: CHEBI:57287; formula C21H32N7O16P3S, charge -4; SMILES CC(C)(COP(=O)([O-])OP(=O)([O-])OC[C@H]1O[C@@H](n2cnc3c(N)ncnc32)[C@H](O)[C@@H]1OP(=O)([O-])[O-])[C@@H](O)C(=O)NCCC(=O)NCCS
- H(+) [hydron]: CHEBI:15378; formula H, charge 1; SMILES [H+]
Reaction SMILES (left to right): CCCCCCCCCC/C=C\CCCCCCCC(=O)SCCNC(=O)CCNC(=O)[C@H](O)C(C)(C)COP(=O)([O-])OP(=O)([O-])OC[C@H]1O[C@@H](N2C=NC3=C2N=CN=C3N)[C@H](O)[C@@H]1OP(=O)([O-])[O-].[H]O[H]>>CCCCCCCCCC/C=C\CCCCCCCC(=O)[O-].CC(C)(COP(=O)([O-])OP(=O)([O-])OC[C@H]1O[C@@H](N2C=NC3=C2N=CN=C3N)[C@H](O)[C@@H]1OP(=O)([O-])[O-])[C@@H](O)C(=O)NCCC(=O)NCCS.[H+]
Status: preliminary, chemically balanced.

Literature: PMID:26474213

These participants make up RHEA:83355: (9Z)-eicosenoyl-CoA + H2O = (9Z)-eicosenoate + CoA + H(+)
Gene Ontology function: GO:0052816 long-chain fatty acyl-CoA hydrolase activity
Comment: Inferred from experimental evidence in parent RHEA:67680.
Specific form of: a long-chain fatty acyl-CoA + H2O = a long-chain fatty acid + CoA + H(+) (RHEA:67680)
